MNXR195968: R06718

Reaction: Premithramycin A3 + dTDP + 3 H(+) = Premithramycin A2' + dTDP-beta-D-mycarose
Mass and charge balanced.
Compounds:
- Premithramycin A3 (MNXM1372055; seedM:cpd09139), C40H49O18, charge -1, SMILES CO[C@@H]1C(=O)C(C(C)=O)=C([O-])[C@@]2(O[C@H]3C[C@@H](O[C@H]4C[C@@H](O[C@H]5C[C@](C)(O)[C@H](O)[C@@H](C)O5)[C@@H](O)[C@@H](C)O4)[C@H](O)[C@@H](C)O3)C(=O)C3=C(C=C4C=C(O)C=C(O)C4=C3O)C[C@@H]12
- dTDP (MNXM152; chebi:58369), C10H13N2O11P2, charge -3, SMILES CC1=CN([C@H]2C[C@H](O)[C@@H](COP(=O)([O-])OP(=O)([O-])[O-])O2)C(=O)NC1=O
- H(+) (MNXM1; mnx:PROTON), H, charge 1, SMILES [H+]
- Premithramycin A2' (MNXM1372563; seedM:cpd09138), C33H37O15, charge -1, SMILES CO[C@@H]1C(=O)C(C(C)=O)=C([O-])[C@@]2(O[C@H]3C[C@@H](O[C@H]4C[C@@H](O)[C@@H](O)[C@@H](C)O4)[C@H](O)[C@@H](C)O3)C(=O)C3=C(C=C4C=C(O)C=C(O)C4=C3O)C[C@@H]12
- dTDP-beta-D-mycarose (MNXM8568; chebi:32337), C17H28N2O14P2, charge 0, SMILES CC1=CN([C@H]2C[C@H](O)[C@@H](COP(=O)(O)OP(=O)(O)O[C@@H]3C[C@](C)(O)[C@H](O)[C@@H](C)O3)O2)C(=O)NC1=O
EC numbers: 2.4.1.-

The same reaction in each source database:
- ModelSEED rxn04550 (R06718; premithramycin A2:dTDP-D-mycarose D-mycarosyltransferase): Premithramycin A2' + dTDP-beta-D-mycarose = dTDP + Premithramycin A3
